# The Pore-forming Calix[6]arene (CX6) Family (TC 1.D.111)

Transporter Classification Database family. Class 1: Channels/Pores; subclass 1.D: Non-Ribosomally Synthesized Channels.

The Pore-forming Calix[6]arene (CX6) Family Calix[6]arene (CX6) forms an efficient ion transmembrane channel, which can be blocked by methylene blue (MB) through host-guest interactions. The blocked CX6 channel could be reopened by addition of 4-sulfonated calix[6]arene, owing to its stronger affinity with MB, thereby achieving a reversible ON-OFF-ON type switch (Hu et al. 2019).